Formation of the Editosome

Organism: Homo sapiens
Source: Reactome R-HSA-75094

The editosome for C to U editing in mammals consist of a member of cytidine deaminase family of enzymes, apoB mRNA editig catalytic polypeptide 1 (APOBEC-1) and a complementing specificity factor (ACF) in addition to the target mRNA.

Part of: mRNA Editing: C to U Conversion

Steps in order:

Step 1: Formation of stem-loop structure in ApoB mRNA
polyadenylated mRNA with spliced exons → Stem-looped mRNA
Compartment: nucleoplasm
It is predicted that the target RNA could form secondary structures including stem-loop confirmation prior to the formation of editosome (Maris et al.2005).
PMID: 15659357
Follows, from another pathway: Spliceosomal P complex dissociates yielding the intron-containing complex (ILS) and the spliced mRNP (new) (in pre-mRNA splicing)
Followed by: step 2

Step 2: Binding of A1CF to stem-looped RNA
A1CF + Stem-looped mRNA → Stem-looped mRNA:ACF complex
Compartment: nucleoplasm
A1CF protein is cytosolic in origin and is translocated to nucleus where it binds to the target RNA. The order of events in the formation of editosomes, namely, binding of A1CF and APOBEC-1 are not well elucidated in human cells (Maris et al.2005).
Where:
  Stem-looped mRNA:ACF complex = complex of A1CF, Stem-looped mRNA
PMID: 15659357
Followed by: step 3

Step 3: Binding of APOBEC-1 to form editosome
Stem-looped mRNA:ACF complex + APOBEC1(APOBEC2,3A,3B,3C,3H,4) → Editosome for C to U editing
Compartment: nucleoplasm
APOBEC-1 binds to ACF:stem-looped mRNA complex forming the editosome (Maris et al.2005).
Where:
  APOBEC1(APOBEC2,3A,3B,3C,3H,4) = any of APOBEC1(1-236), APOBEC2, APOBEC3A, APOBEC3B, APOBEC3C, APOBEC3H, APOBEC4
  Editosome for C to U editing = complex of Stem-looped mRNA:ACF complex, APOBEC1(APOBEC2,3A,3B,3C,3H,4)
PMID: 15659357
Leads on, in another pathway, to: C4 deamination of cytidine (in mRNA Editing: C to U Conversion)

Members (8): A1CF, APOBEC1, APOBEC2, APOBEC3A, APOBEC3B, APOBEC3C, APOBEC3H, APOBEC4